Curated chemical-gene interactions, Comparative Toxicogenomics Database
Organism: Homo sapiens

Interactions in context:
- the compound inhibits the reaction [Glucose results in increased expression of CASP1 mRNA] (PMID 37473909)
- the compound inhibits the reaction [Glucose results in increased expression of CASP1 protein] (PMID 37473909)
- the compound inhibits the reaction [Glucose results in increased expression of GSDMD mRNA] (PMID 37473909)
- the compound inhibits the reaction [Glucose results in increased expression of GSDMD protein] (PMID 37473909)
- the compound inhibits the reaction [Glucose results in increased expression of IL18 mRNA] (PMID 37473909)
- the compound inhibits the reaction [Glucose results in increased expression of IL18 protein] (PMID 37473909)
- the compound inhibits the reaction [Glucose results in increased expression of IL1B mRNA] (PMID 37473909)
- the compound inhibits the reaction [Glucose results in increased expression of IL1B protein] (PMID 37473909)
- the compound inhibits the reaction [Glucose results in increased expression of NLRP3 mRNA] (PMID 37473909)
- the compound inhibits the reaction [Glucose results in increased expression of NLRP3 protein] (PMID 37473909)

Effects on cell and tissue processes:
- the compound inhibits the reaction [Glucose results in increased positive regulation of NLRP3 inflammasome complex assembly], in Kidney Tubules, Proximal, Epithelial Cells, Cell Line (PMID 37473909)
- the compound inhibits the reaction [Glucose results in increased positive regulation of pyroptosis], in Kidney Tubules, Proximal, Epithelial Cells, Cell Line (PMID 37473909)
- the compound inhibits the reaction [Glucose results in increased positive regulation of reactive oxygen species biosynthetic process], in Kidney Tubules, Proximal, Epithelial Cells, Cell Line (PMID 37473909)

Compound: loganin (MeSH C059516)
